Pathway figure: Imaging Sub-Cellular Methionine and Insulin Interplay in Triple Negative Breast Cancer Lipid Droplet Metabolism
Paper: Imaging Sub-Cellular Methionine and Insulin Interplay in Triple Negative Breast Cancer Lipid Droplet Metabolism. Anthony A. Fung, et al. Front Oncol. 2022;12:858017. PMC8960266, F1
Candidate Homo sapiens genes, from OCR of the figure and alias matching: TAS1R1, TSC2, PDK1

Caption: Hypothesized pathway illustrating a potential methionine and insulin interaction mediated through mTOR. Bi-directional control of methionine and mTORc1 depicts general mechanisms by which methionine is sensed by and activates mTORc1. Insulin also activates mTORc1 by phosphorylating TSC2, and consequently affecting mTORc1 regulation of methionine. Insulin stimulates SREBP mediated lipid synthesis and metabolism. Methionine stimulates SAM PC and PE membrane lipid synthesis. Increased production of reduced glutathione via SAM is thought to reduce the extent of lipid peroxidation.
